JWS Online model wolf


The SBML for this model was obtained from the BioModels database (BioModels ID: BIOMD0000000206). Biomodels notes: "Model reproduces the dynamics of ATP and NADH as depicted in Fig 4 of the paper. Model successfully tested on Jarnac and MathSBML." JWS Online curation: This model was curated by reproducing the figures as described in the BioModels Notes. No additional changes were made.

Transduction of intracellular and intercellular dynamics in yeast glycolytic oscillations.

  • Jana Wolf
  • J Passarge
  • OJ Somsen
  • Jacky L Snoep
  • Reinhart Heinrich
  • Hans V Westerhoff
Biophys. J. 2000; 78 (3): 1145-1153
Abstract
Under certain well-defined conditions, a population of yeast cells exhibits glycolytic oscillations that synchronize through intercellular acetaldehyde. This implies that the dynamic phenomenon of the oscillation propagates within and between cells. We here develop a method to establish by which route dynamics propagate through a biological reaction network. Application of the method to yeast demonstrates how the oscillations and the synchronization signal can be transduced. That transduction is not so much through the backbone of glycolysis, as via the Gibbs energy and redox coenzyme couples (ATP/ADP, and NADH/NAD), and via both intra- and intercellular acetaldehyde.

Compartments (id, dimensions, size)
default_compartment 3.0 1.0
Species (id, initial quantity, compartment)
at ATP 2.0
na NAD 0.6
s1 glucose 1.0
s2 fructose-1,6-bisphosphate 5.0
s3 triose phosphates 0.6
s4 triphosphoglycerate 0.7
s5 pyruvate 8.0
s6 acetaldehyde 0.08
s6o external acetaldehyde 0.02

Reactions (id, equation, then rate law)
v_1 glucose transporter ∅ = s1

k0
v_10 s6o = ∅

k9*s6o
v_11 at = ∅

k7*at
v_2 s1 + {2.0}at = s2

k1 * s1 * at / (1 + (at / ki)^n)
v_3 s2 = {2.0}s3

k2*s2
v_4 s3 = na

k8*s3*(ntot - na)
v_5 s3 + na = s4 + at

((k31*k32*s3*na*(atot - at) - k33*k34*s4*at*(ntot - na)))/((k33*((ntot - na)) + k32*(atot - at)))
v_6 s4 = s5 + at

k4*s4*(atot - at)
v_7 s5 = s6

k5*s5
v_8 s6 = na

k6*s6*(ntot - na)
v_9 s6 = {0.1}s6o

k10*(s6 - s6o)

Global parameters

Id Value
atot 4.0
k0 50.0
k1 550.0
k10 375.0
k2 9.8
k31 323.8
k32 76411.1
k33 57823.1
k34 23.7
k4 80.0
k5 9.7
k6 2000.0
k7 28.0
k8 85.7
k9 80.0
ki 1.0
n 4.0
ntot 1.0

Local parameters

Id Value Reaction

Assignment rules

Rate rules

Algebraic rules

Trigger Assignments